Organism: Homo sapiens
Location: Cell membrane; Multi-pass membrane protein
General function: Involved in G-protein coupled receptor protein signaling pathway
Specific function: Receptor for ATP and ADP coupled to G-proteins that activate both phosphatidylinositol-calcium and adenylyl cyclase second messenger systems. Not activated by UTP or UDP
Domains: 7tm_1 (PF00001)

## Associated metabolites
Calcium

## Gene Ontology
Component: cell part; membrane part; intrinsic to membrane; integral to membrane
Function: nucleotide receptor activity, g-protein coupled; purinergic nucleotide receptor activity, g-protein coupled; molecular transducer activity; signal transducer activity; receptor activity; transmembrane receptor activity; g-protein coupled receptor activity
Process: signaling; signaling pathway; cell surface receptor linked signaling pathway; g-protein coupled receptor protein signaling pathway

## References
PMID 14702039, PMID 15489334, PMID 9405388, PMID 11278528

Protein: P2Y purinoceptor 11 (gene P2RY11, UniProt Q96G91, HMDBP07862, locus 19p13.2); also called P2Y11